NAA60 (Homo sapiens): relations recorded in Comparative Toxicogenomics Database

NAA60 is affected by 4,4'-sulfonyldiphenol [PMID 31601247]; Arsenic [PMID 25304211]; Vitamin E [PMID 19244175]; aristolochic acid A [PMID 33212167]; benzo[a]pyrene [PMID 27901495]; cadmium atom [PMID 35301059]; cyclosporin A [PMID 20106945]; dicrotophos [PMID 28302478]; doxorubicin [PMID 29803840]; gallic acid [PMID 34408198]; methyl methanesulfonate [PMID 23649840]; ozone [PMID 35430440]; temozolomide [PMID 31758290]; urethane [PMID 28818685]; valproic acid [PMID 25979313].